A drug

Properties:
Formula: C17H30N2O7. H2SO4. 5H2O
Exact mass: 562.2255
Mol weight: 562.59

Efficacy:
Antibacterial, Protein biosynthesis inhibitor

Targets:
30S ribosomal subunit

Pathways of the targets:
Ribosome (ko03010)

Class:
Antibacterial
DG01447  Aminoglycoside antibiotic

Name of this drug: Trospectomycin sulfate (USAN)
KEGG drug D06254

Classification:
Drug groups > Antibacterial > DG01447  Aminoglycoside antibiotic
Antimicrobials > Antibacterials > Protein biosynthesis inhibitor > Aminoglycoside

Cross-references:
CAS: 88851-61-0
PubChem: 47207912
LigandBox: D06254
